RGR (retinal G protein coupled receptor)
Signalling relations curated in SPIKE. Organism: Homo sapiens.

- Member of: Rhodopsin-delta (family)
- Interacts with: RDH5 (IP) [PMID 16189514]; KIFBP (IP) [PMID 16189514, 16713569]